# S-Methyl-L-methionine <=> 3-Aminopropyl(dimethyl)sulfanium
KEGG reaction R13449

Equation:
S-Methyl-L-methionine <=> 3-Aminopropyl(dimethyl)sulfanium

Compounds:
* S-Methyl-L-methionine (C03172, C6H14NO2S)
* 3-Aminopropyl(dimethyl)sulfanium (C23001, C5H14NS)

Substrate-product pairs:
* S-Methyl-L-methionine / 3-Aminopropyl(dimethyl)sulfanium (RC00299)

Pathways:
* Sulfur metabolism (map00920)
* Microbial metabolism in diverse environments (map01120)

Comment:
* unclear reaction
* decarboxylation

References:
* Curson AR et al. Dimethylsulfoniopropionate biosynthesis in marine bacteria and identification of the key gene in this process. Nat Microbiol 2:17009 (2017) PMID:28191900
